Curated chemical-gene interactions, Comparative Toxicogenomics Database
Organism: Homo sapiens

The compound results in decreased expression of mRNA:
- AK2, AKR1B1, ALDOA, AMH, AP2M1, AP2S1, APC2, API5, ARF1, ARHGDIB, ARL2, ARPC2, ARPC3, ARSA, ATP5F1A, ATP5F1B, ATP5F1C, ATP5MC3, ATP5MG, ATP5PF, ATP5PO, ATP6V0C, BANF1, CCL5, CCT2, CCT3, CCT6A, CDK4, CEBPB, CLIC1, COX6C, COX7A2, COX7A2L, COX7B, COX7C, CST7, DNAJA1, EEF2, EIF3D, EIF3G, EIF3I, EIF4A1, EIF4A2, EIF4B, EIF5A, ENO1, ERH, FKBP5, FLT3LG, FSCN1, FTH1, FTL, GHSR, GPR6, HADHA, HIC1, HLA-C, HMGB1, HNRNPA1, HNRNPC, HSP90AA1, HSPA8, ILF2, IMP3, INO80B, ITGA11, ITM2B, KARS1, KIF2C, KIF3A, KPNA2, LGALS1, LSM3, MAN1B1, MEN1, MGST1, MOB1A, MTCH2, NACA, NARS1, NDUFB9, NDUFS5, NKX2-5, NME1, NOP10, NPM1, ODC1, PABPC1, PCBP1, PCBP2, PCLAF, PDIA3, PFN1, PGAM1, PHYH, PIN1, PLP2, PNPLA6, POLR2G, POU3F1, PRG1, PRICKLE4, PSMA4, PSMB1, PSMD3, PSMF1, PURB, RASL10B, RBMX, RBX1, ROBO4, RPL10, RPL11, RPL13, RPL13A, RPL19, RPL24, RPL36A, RPL36AL, RPL39, RPL8, RPLP1, RPLP2, RPS10, RPS15, RPS16, RPS17, RPS2, RPS27, RYBP, S100P, SAP18, SELENOF, SEM1, SEPTIN7, SET, SH3BGRL3, SKP1, SLC25A3, SLC25A37, SLC25A5, SLC25A6, SLC30A5, SLC38A7, SLIRP, SNRPB, SNRPD2, SNRPF, SNRPG, SOD1 (PMID 12958071)
- SOX11, SOX4, SRSF3, SSBP1, SSR2, ST13, STOML2, SUMO1, TBL1XR1, TIMM8B, TMEM14C, TMEM258, TMSB10, TOMM7, TOPBP1, TUBA1A, TUBA1B, TXN, UBA52, UBE2M, UBE2N, UBL5, UGCG, UQCRC2, UQCRH, UXT, VDAC2, WDR45, XRN2, YBX1, YWHAZ (PMID 12958071)

The compound results in increased expression of mRNA:
- CORO1A, CXCL8, PRDX4, RPL35, SETD5, STK3, SUB1 (PMID 12958071)
- CDKN1A (PMID 10766194)
- CYP26A1 (PMID 10953040)
- GADD45B (PMID 17474084)

The compound results in increased expression of protein:
- JUN, POLR3E, RBL2, SP1, STXBP5 (PMID 15059897)
- CDKN1A, E2F1 (PMID 10766194)
- GADD45A (PMID 17474084)
- TNFRSF10A (PMID 16024638)

The compound results in decreased expression of protein:
- CTSL, MRE11, TOP2A (PMID 15059897)
- NFKBIA (PMID 16024638)

The compound results in decreased activity of protein:
- SLC25A31, SLC25A4, SLC25A5, SLC25A6 (PMID 26746582)

The compound results in increased activity of protein:
- CASP8, CASP9 (PMID 10766194)
- CASP3 (PMID 10374879)

The compound affects the expression of:
- ARL6IP5, TP53 (PMID 16720286)

The compound results in increased expression of:
- CASP3 (PMID 16720286)

The compound results in increased localization of protein:
- CTSD (PMID 11423908)

The compound results in increased cleavage of protein:
- PARP1 (PMID 10374879)

Interactions in context:
- the compound results in increased cleavage of and results in increased activity of CASP2 protein (PMID 9343396)
- [the compound results in increased activity of CASP3 protein] which results in increased degradation of RARA protein (PMID 10374879)
- the compound results in increased cleavage of and results in increased activity of CASP3 protein (PMID 9343396)
- helenalin inhibits the reaction [the compound results in increased activity of CASP3 protein] (PMID 16024638)
- NFKBIA protein affects the reaction [the compound results in increased activity of CASP3 protein] (PMID 16024638)
- helenalin inhibits the reaction [the compound results in increased activity of CASP8 protein] (PMID 16024638)
- NFKBIA protein affects the reaction [the compound results in increased activity of CASP8 protein] (PMID 16024638)
- the compound results in decreased activity of [CDK2 protein binds to CCNA2 protein] (PMID 10766194)
- the compound results in increased stability of and results in increased expression of GADD45A mRNA (PMID 17474084)
- GADD45A protein results in increased susceptibility to the compound (PMID 17474084)
- 2-(2-amino-3-methoxyphenyl)-4H-1-benzopyran-4-one promotes the reaction [the compound results in decreased phosphorylation of and results in decreased activity of MAPK1 protein] (PMID 15020266)
- the compound results in decreased phosphorylation of and results in decreased activity of MAPK1 protein (PMID 15020266)
- 2-(2-amino-3-methoxyphenyl)-4H-1-benzopyran-4-one promotes the reaction [the compound results in decreased phosphorylation of and results in decreased activity of MAPK3 protein] (PMID 15020266)
- the compound results in decreased phosphorylation of and results in decreased activity of MAPK3 protein (PMID 15020266)
- helenalin inhibits the reaction [the compound results in decreased expression of NFKBIA protein] (PMID 16024638)
- NFKBIA protein affects the reaction [the compound results in increased expression of TNFRSF10A protein] (PMID 16024638)
- NFKBIA protein affects the reaction [the compound results in increased localization of RELA protein] (PMID 16024638)
- the compound binds to and results in increased activity of RARG protein (PMID 16788091)
- the compound results in increased localization of and results in increased activity of RELA protein (PMID 16024638)
- helenalin inhibits the reaction [the compound results in increased localization of RELA protein] (PMID 16024638)
- benzoylcarbonyl-aspartyl-glutamyl-valyl-aspartyl-fluoromethyl ketone inhibits the reaction [the compound results in increased cleavage of SP1 protein] (PMID 9343396)
- benzyloxycarbonyl-valyl-alanyl-aspartic acid analog inhibits the reaction [the compound results in increased cleavage of SP1 protein] (PMID 9343396)
- the compound results in increased cleavage of and results in decreased activity of SP1 protein (PMID 9343396)
- Ethylmaleimide inhibits the reaction [the compound results in increased cleavage of SP1 protein] (PMID 9343396)
- Iodoacetamide inhibits the reaction [the compound results in increased cleavage of SP1 protein] (PMID 9343396)
- tyrosyl-valyl-alanyl-aspartal analog inhibits the reaction [the compound results in increased cleavage of SP1 protein] (PMID 9343396)
- [the compound co-treated with CD 2425] results in increased activity of TGM2 protein (PMID 9516142)
- helenalin inhibits the reaction [the compound results in increased expression of TNFRSF10A protein] (PMID 16024638)

Effects on cell and tissue processes:
- the compound results in increased apoptotic DNA fragmentation, in Jurkat Cells (PMID 9343396)
- alpha-Tocopherol inhibits the reaction [the compound results in increased apoptotic process], in Blood Cells, HL-60 Cells (PMID 11423908)
- benzoylcarbonyl-aspartyl-glutamyl-valyl-aspartyl-fluoromethyl ketone inhibits the reaction [the compound results in increased apoptotic process], in Jurkat Cells (PMID 9343396)
- benzyloxycarbonyl-valyl-alanyl-aspartic acid analog inhibits the reaction [the compound results in increased apoptotic process], in Jurkat Cells (PMID 9343396)
- the compound results in increased apoptotic process, in Blood Cells, HL-60 Cells (PMID 11423908)
- the compound results in increased apoptotic process, in Skin, Cell Line, Tumor (PMID 11147811)
- the compound results in increased apoptotic process, in Epidermis, Cell Line, Tumor (PMID 18359678)
- the compound results in increased apoptotic process, in Mammary Glands, Human, Epithelial Cells, Cell Line (PMID 10766194)
- the compound results in increased apoptotic process, in Mammary Glands, Human, Cell Line, Tumor (PMID 10766194)
- the compound results in increased apoptotic process, in Jurkat Cells (PMID 9343396)
- pepstatin inhibits the reaction [the compound results in increased apoptotic process], in Blood Cells, HL-60 Cells (PMID 11423908)
- Tretinoin inhibits the reaction [the compound results in increased apoptotic process], in Skin, Cell Line, Tumor (PMID 11147811)
- the compound results in decreased cell cycle, in Keratinocytes, Cells, Cultured (PMID 11147811, 18359678)
- the compound results in decreased cell cycle, in Mammary Glands, Human, Epithelial Cells, Cell Line (PMID 10766194)
- the compound results in decreased cell population proliferation, in Epidermis, Cell Line, Tumor (PMID 18359678)
- the compound results in decreased cell population proliferation, in Keratinocytes, Cells, Cultured (PMID 18359678)
- the compound results in decreased cell population proliferation, in Mammary Glands, Human, Epithelial Cells, Cell Line (PMID 10766194)
- the compound results in decreased cell population proliferation, in Mammary Glands, Human, Cell Line, Tumor (PMID 10766194)
- the compound results in decreased cell population proliferation, in Jurkat Cells (PMID 9343396)
- [the compound co-treated with Galactose] results in decreased cellular metabolic process, in Kidney Tubules, Proximal, Epithelial Cells, Cell Line, Transformed (PMID 37154957)
- the compound results in decreased cellular metabolic process, in Kidney Tubules, Proximal, Epithelial Cells, Cell Line, Transformed (PMID 37154957)
- [the compound co-treated with Galactose] results in decreased cellular respiration, in Kidney Tubules, Proximal, Epithelial Cells, Cell Line, Transformed (PMID 37154957)
- the compound results in decreased regulation of mitochondrial membrane potential, in Blood Cells, HL-60 Cells (PMID 11423908)
- alpha-Tocopherol inhibits the reaction [the compound results in increased response to oxidative stress], in Blood Cells, HL-60 Cells (PMID 11423908)
- the compound results in increased response to oxidative stress, in Blood Cells, HL-60 Cells (PMID 11423908)

Compound: CD 437 (MeSH C099555)
